2,2',4,4'-tetrahydroxybenzophenone
Xenopus laevis, Comparative Toxicogenomics Database, MeSH C035476

Interactions in context:
- 2,2',4,4'-tetrahydroxybenzophenone binds to and results in increased activity of AR.L protein (PMID 33049310)
- 2,2',4,4'-tetrahydroxybenzophenone binds to and results in increased activity of ESR1.L protein (PMID 33049310)
- 2,2',4,4'-tetrahydroxybenzophenone binds to and results in increased activity of ESR2.L protein (PMID 33049310)
